Organism: Rhizobiales
Source: RegPrecise 3
Regulator type: Transcription factor
Genomes: Rhizobium sp. NGR234 (6 genes); Agrobacterium tumefaciens str. C58 (Cereon) (15 genes); Rhizobium leguminosarum bv. viciae 3841 (2 genes); Bradyrhizobium japonicum USDA 110 (11 genes); Sinorhizobium meliloti 1021 (6 genes); Rhizobium etli CFN 42 (5 genes)
Most common sites: GAATTGGTATGACCACTTG, CAAATGGTTAGGCCGGTTT, ATAATGGTCAAGCCAATTA, TGAATGGTCAGGCCAAAAT, AAATTGGTAAGACCATCTT, ATTTTGGCCTGACCATTCA

Regulated gene orthologs, most conserved first:
- uxuR2 (Predicted transcriptional regulator for glucuronate/galacturonate utilization, GntR family): 6 of 6 genomes (NGR_b19310, Atu3252, pRL120399, bll6835, SMb20441, RHE_PF00067)
- dctP (TRAP-type transport system, periplasmic component, predicted N-acetylneuraminate-binding protein): 6 of 6 genomes (NGR_b19300, Atu3253, pRL120400, bll6834, SMb20442, RHE_PF00068)
- dctQ (TRAP-type C4-dicarboxylate transport system, small permease component): 5 of 6 genomes (NGR_b19290, Atu3254, bll6833, SMb20443, RHE_PF00069)
- dctM (TRAP-type transport system, large permease component, predicted N-acetylneuraminate transporter): 5 of 6 genomes (NGR_b19280, Atu3255, bll6832, SMb20444, RHE_PF00070)
- idnD2 (zinc-binding dehydrogenase similar to L-idonate 5-dehydrogenase): 4 of 6 genomes (NGR_b19270, Atu3256, SMb20445, RHE_PF00071)
- uxuA (D-Mannonate dehydratase (EC 4.2.1.8)): 3 of 6 genomes (NGR_b19260, Atu3257, SMb20446)
- uxuR2-2 (Predicted transcriptional regulator for glucuronate/galacturonate utilization, GntR family): 1 of 6 genomes (Atu2821)
- garD (D-galactarate dehydratase/Altronate hydrolase (EC 4.2.1.7)): 1 of 6 genomes (Atu2822)
- rbsA (ABC transporter, nucleotide binding/ATPase protein (ribose)): 1 of 6 genomes (Atu2819)
- rbsC (ABC transporter, permease protein (ribose)): 1 of 6 genomes (Atu2818)
- rbsB (ABC transporter, substrate binding protein (ribose)): 1 of 6 genomes (Atu2817)
- idnD3 (zinc-binding dehydrogenase similar to L-idonate 5-dehydrogenase): 1 of 6 genomes (Atu2814)
- uxaB (altronate oxidoreductase): 1 of 6 genomes (Atu2813)
- uxuR2-3 (Predicted transcriptional regulator for glucuronate/galacturonate utilization, GntR family): 1 of 6 genomes (bll3929)
- blr3932 (probable N,N-dimethylformamidase large subunit (EC 3.5.1.56)): 1 of 6 genomes (blr3932)
- uxuB (D-mannonate oxidoreductase (EC 1.1.1.57)): 1 of 6 genomes (blr6836)
- idnD (L-idonate 5-dehydrogenase (EC 1.1.1.264)): 1 of 6 genomes (bll6831)
- uxuA2 (D-Mannonate dehydratase (EC 4.2.1.8)): 1 of 6 genomes (bll6830)

Regulog: UxuR2 - Rhizobiales
Biological process: Galacturonate utilization
Regulator family: GntR/Others
